Organism: Escherichia coli K-12 MG1655
Source: ECMDB

Proteins:
Alpha,alpha-trehalose-phosphate synthase [UDP-forming] (otsA, b1896, P31677); Trehalose-phosphate phosphatase (otsB, b1897, P31678)

Metabolites:
Hydrogen ion; Magnesium; Mannose 6-phosphate; Phosphate; UDP-Glucose; Uridine 5'-diphosphate; Water; alpha,alpha-Trehalose 6-phosphate; α,α-trehalose

Pathway: trehalose biosynthesis I (PW002088)